MNXR185552: reaction in the MetaNetX namespace

Reaction: L-alanyl-alanyl-carrier-protein + AMP = L-alanyl-5'-AMP + ACP
Not balanced or not checked.
Compounds:
- L-alanyl-alanyl-carrier-protein (MNXM1091465; seedM:cpd37096), C17H32N4O9PS*2, charge 1, SMILES [*][NH2+][C@@H](COP(=O)([O-])OCC(C)(C)[C@@H](O)C(=O)NCCC(=O)NCCSC(=O)[C@H](C)[NH3+])C([*])=O
- AMP (MNXM728294; chebi:456215), C10H12N5O7P, charge -2, SMILES NC1=NC=NC2=C1N=CN2[C@@H]1O[C@H](COP(=O)([O-])[O-])[C@@H](O)[C@H]1O
- L-alanyl-5'-AMP (MNXM164863; chebi:144940), C13H19N6O8P, charge 0, SMILES C[C@H]([NH3+])C(=O)OP(=O)([O-])OC[C@H]1O[C@@H](N2C=NC3=C2N=CN=C3N)[C@H](O)[C@@H]1O
- ACP (MNXM740696; seedM:cpd11493)

The same reaction in each source database:
- ModelSEED rxn44124: ACP + (L-alanyl)adenylate = AMP + H+ + L-alanyl-alanyl-carrier-protein
